Regulon: SufR regulon
Organism: Synechococcus sp. JA-3-3Ab
Source: RegPrecise 3
Regulator type: Transcription factor
Regulation mode: repressor
Size: 2 genes in 2 operons
Method: comparative genomics reconstruction; positions are relative to the first gene's start codon
Biological process: Iron-sulfur cluster biogenesis
Effector: Iron-sulfur cluster redox state
Regulator family: [Other]
Regulator locus tag: CYA_2189
Regulog: SufR - Cyanobacteria

Regulated operons:
Operon sufR
  Site: TAAAACAACACGGTTGTTGCTTAA at -119 (score 6)
  sufR (CYA_2189): Iron-sulfur cluster biogenesis regulator SufR in Cyanobacteria
Operon sufB
  Site: TTAAGCAACAACCGTGTTGTTTTA at -67 (score 5.3)
  sufB (CYA_2190): Iron-sulfur assembly protein
